MNXR162734: reaction in the MetaNetX namespace

Reaction: Solute Pools (MNXM1092473) = NADH (MNXM10) + acetyl-CoA (MNXM1104266) + alpha-D-glucose (MNXM1105027) + L-alanine (MNXM1105732) + L-leucine (MNXM1106761) + L-histidine (MNXM1107769) + L-proline (MNXM114) + FAD (MNXM1364149) + L-lysine (MNXM1364268) + L-aspartate (MNXM1364497) + thymine (MNXM1369302) + L-threonine (MNXM142) + L-valine (MNXM199) + glycine (MNXM29) + L-glutamine (MNXM37) + ATP (MNXM3) + NADP(+) (MNXM5) + CoA (MNXM727276) + L-isoleucine (MNXM728337) + L-citrulline (MNXM732471) + L-serine (MNXM737787) + NADPH (MNXM738702) + L-methionine (MNXM738804) + L-arginine (MNXM739527) + L-glutamate (MNXM741173) + L-phenylalanine (MNXM741664) + NAD(+) (MNXM8) + phosphate (MNXM9)
Not balanced or not checked.
Compounds:
- Solute Pools (MNXM1092473; biggM:SOLPOOL)
- NADH (MNXM10; chebi:57945), C21H27N7O14P2, charge -2, SMILES NC(=O)C1=CN([C@@H]2O[C@H](COP(=O)([O-])OP(=O)([O-])OC[C@H]3O[C@@H](N4C=NC5=C4N=CN=C5N)[C@H](O)[C@@H]3O)[C@@H](O)[C@H]2O)C=CC1
- acetyl-CoA (MNXM1104266; chebi:57288), C23H34N7O17P3S, charge -4, SMILES CC(=O)SCCNC(=O)CCNC(=O)[C@H](O)C(C)(C)COP(=O)([O-])OP(=O)([O-])OC[C@H]1O[C@@H](N2C=NC3=C2N=CN=C3N)[C@H](O)[C@@H]1OP(=O)([O-])[O-]
- alpha-D-glucose (MNXM1105027; chebi:17925), C6H12O6, charge 0, SMILES OC[C@H]1O[C@H](O)[C@H](O)[C@@H](O)[C@@H]1O
- L-alanine (MNXM1105732; chebi:57972), C3H7NO2, charge 0, SMILES C[C@H]([NH3+])C(=O)[O-]
- L-leucine (MNXM1106761; chebi:57427), C6H13NO2, charge 0, SMILES CC(C)C[C@H]([NH3+])C(=O)[O-]
- L-histidine (MNXM1107769; chebi:57595), C6H9N3O2, charge 0, SMILES [NH3+][C@@H](CC1=CNC=N1)C(=O)[O-]
- L-proline (MNXM114; chebi:60039), C5H9NO2, charge 0, SMILES O=C([O-])[C@@H]1CCC[NH2+]1
- FAD (MNXM1364149; chebi:57692), C27H33N9O15P2, charge 0, SMILES CC1=CC2=C(C=C1C)N(C[C@H](O)[C@H](O)[C@H](O)COP(=O)(O)OP(=O)(O)OC[C@H]1O[C@@H](N3C=NC4=C3N=CN=C4N)[C@H](O)[C@@H]1O)C1=NC(=O)NC(=O)C1=N2
- L-lysine (MNXM1364268; chebi:32551), C6H15N2O2, charge 1, SMILES [NH3+]CCCC[C@H]([NH3+])C(=O)[O-]
- L-aspartate (MNXM1364497; chebi:29991), C4H6NO4, charge -1, SMILES [NH3+][C@@H](CC(=O)[O-])C(=O)[O-]
- thymine (MNXM1369302; chebi:17821), C5H6N2O2, charge 0, SMILES CC1=CNC(=O)NC1=O
- L-threonine (MNXM142; chebi:57926), C4H9NO3, charge 0, SMILES C[C@@H](O)[C@H]([NH3+])C(=O)[O-]
- L-valine (MNXM199; chebi:57762), C5H11NO2, charge 0, SMILES CC(C)[C@H]([NH3+])C(=O)[O-]
- glycine (MNXM29; chebi:57305), C2H5NO2, charge 0, SMILES [NH3+]CC(=O)[O-]
- L-glutamine (MNXM37; chebi:58359), C5H10N2O3, charge 0, SMILES NC(=O)CC[C@H]([NH3+])C(=O)[O-]
- ATP (MNXM3; chebi:30616), C10H12N5O13P3, charge -4, SMILES NC1=NC=NC2=C1N=CN2[C@@H]1O[C@H](COP(=O)([O-])OP(=O)([O-])OP(=O)([O-])[O-])[C@@H](O)[C@H]1O
- NADP(+) (MNXM5; chebi:58349), C21H25N7O17P3, charge -3, SMILES NC(=O)C1=CC=C[N+]([C@@H]2O[C@H](COP(=O)([O-])OP(=O)([O-])OC[C@H]3O[C@@H](N4C=NC5=C4N=CN=C5N)[C@H](OP(=O)([O-])[O-])[C@@H]3O)[C@@H](O)[C@H]2O)=C1
- CoA (MNXM727276; chebi:57287), C21H32N7O16P3S, charge -4, SMILES CC(C)(COP(=O)([O-])OP(=O)([O-])OC[C@H]1O[C@@H](N2C=NC3=C2N=CN=C3N)[C@H](O)[C@@H]1OP(=O)([O-])[O-])[C@@H](O)C(=O)NCCC(=O)NCCS
- L-isoleucine (MNXM728337; chebi:58045), C6H13NO2, charge 0, SMILES CC[C@H](C)[C@H]([NH3+])C(=O)[O-]
- L-citrulline (MNXM732471; chebi:57743), C6H13N3O3, charge 0, SMILES NC(=O)NCCC[C@H]([NH3+])C(=O)[O-]
- L-serine (MNXM737787; chebi:33384), C3H7NO3, charge 0, SMILES [NH3+][C@@H](CO)C(=O)[O-]
- NADPH (MNXM738702; chebi:57783), C21H26N7O17P3, charge -4, SMILES NC(=O)C1=CN([C@@H]2O[C@H](COP(=O)([O-])OP(=O)([O-])OC[C@H]3O[C@@H](N4C=NC5=C4N=CN=C5N)[C@H](OP(=O)([O-])[O-])[C@@H]3O)[C@@H](O)[C@H]2O)C=CC1
- L-methionine (MNXM738804; chebi:57844), C5H11NO2S, charge 0, SMILES CSCC[C@H]([NH3+])C(=O)[O-]
- L-arginine (MNXM739527; chebi:32682), C6H15N4O2, charge 1, SMILES NC(=[NH2+])NCCC[C@H]([NH3+])C(=O)[O-]
- L-glutamate (MNXM741173; chebi:29985), C5H8NO4, charge -1, SMILES [NH3+][C@@H](CCC(=O)[O-])C(=O)[O-]
- L-phenylalanine (MNXM741664; chebi:58095), C9H11NO2, charge 0, SMILES [NH3+][C@@H](CC1=CC=CC=C1)C(=O)[O-]
- NAD(+) (MNXM8; chebi:57540), C21H26N7O14P2, charge -1, SMILES NC(=O)C1=CC=C[N+]([C@@H]2O[C@H](COP(=O)([O-])OP(=O)([O-])OC[C@H]3O[C@@H](N4C=NC5=C4N=CN=C5N)[C@H](O)[C@@H]3O)[C@@H](O)[C@H]2O)=C1
- phosphate (MNXM9; chebi:43474), HO4P, charge -2, SMILES [H]OP(=O)([O-])[O-]

The same reaction in each source database:
- BiGG SOLPOOL: Solute Pools = Acetyl-CoA + L-Alanine + L-Arginine + L-Aspartate + ATP C10H12N5O13P3 + L-Citrulline + Coenzyme A + Flavin adenine dinucleotide oxidized + L-Glutamine + L-Glutamate + Glycine + L-Histidine + L-Isoleucine + L-Leucine + L-Lysine + L-Methionine + Nicotinamide adenine dinucleotide + Nicotinamide adenine dinucleotide - reduced + Nicotinamide adenine dinucleotide phosphate + Nicotinamide adenine dinucleotide phosphate - reduced + L-Phenylalanine + Phosphate + L-Proline + L-Serine + L-Threonine + Thymine C5H6N2O2 + L-Valine + Alpha D-glucose
